Type: protein
Organism: Homo sapiens

Curated causal relations that act on it:
- glycogen (small molecule) up-regulates the activity of [this protein] by chemical activation.
  Evidence (PMID 3346228; Homo sapiens): Mammalian glycogen phosphorylases are found in at least three isozymic forms that can be distinguished by functional and structural properties as well as by the tissues in which they are preferentially expressed […] Each phosphorylase isozyme fulfills different physiological requirements even though all forms of the enzyme catalyze the same reaction, the phosphorolysis of glycogen to yield glucose 1-phosphate.

Regulated entity: PYGB
Identifier: P11216
Protein name: Glycogen phosphorylase, brain form